morelloflavone
Crotalus durissus cumanensis, Comparative Toxicogenomics Database, MeSH C105620

Effects on cell and tissue processes:
- morelloflavone results in decreased phospholipase A2 activity, in Muscles (PMID 24995575)
